Pathway figure: Integrated overview of interconnected mitochondrial dysfunction pathways in renal IRI-AKI
Paper: Mitochondria in Renal Ischemia–Reperfusion Injury: From Mechanisms to Therapeutics. Yijun Pan, et al. Biomedicines. 2026 Feb;14(2). PMC12937674, F1
Possible Homo sapiens genes, matched automatically to the figure's text: SIRT1, CHAD, TLR9, CGAS, NLRP3, OPA1, SMURF1, FUNDC1, TFEB, TFAM, NRF1, MFF, PINK1, BNIP3
Possible Mus musculus genes, matched automatically to the figure's text: am, Sirt1, Chad, Tlr9, Cgas, Nlrp3, Opa1, Smurf1, Fundc1, Tfeb, Tfam, Nrf1, Mff, Pink1, Bnip3

Caption: Integrated overview of interconnected mitochondrial dysfunction pathways in renal IRI-AKI. Ischemia/reperfusion triggers Ca2+ overload and mtROS surges, promoting ΔΨm collapse, mPTP opening, MQC imbalance (biogenesis–dynamics–mitophagy), and release of mtDAMPs (e.g., mtDNA/mtRNA and cardiolipin). These signals activate innate sensors (e.g., TLR9, cGAS–STING, and NLRP3) and amplify inflammation and regulated cell death; multiple therapeutic entry points include antioxidants, biogenesis activators, fission/fusion modulators, mitophagy tuning, and mtDAMP-pathway inhibition. (Red upward arrows indicate activation of the process, while downward arrows indicate inhibition.)
